Relations of Homo sapiens KDM5C in Comparative Toxicogenomics Database, through Pathway Commons
This database curates links between chemicals and genes. Its gene-to-gene pairs are inferred by rule, often only because both genes are linked to the same chemical, so the cited papers may not show a direct effect.

KDM5C has its expression controlled by NOG [PMID 27188386].
KDM5C has its state changed by AQP7 [PMID 11972053, 32406909]; AQP9 [PMID 11972053, 19341753, 32406909]; AS3MT [PMID 28537708, 32406909]; CTSL [PMID 23968587, 32406909]; GSTO1 [PMID 16930657, 32406909]; PNP [PMID 12928150, 19248796, 32406909]; SLCO1B1 [PMID 16479312, 32406909].
KDM5C is affected by (+)-catechin [PMID 24763279]; 4,4'-sulfonyldiphenol [PMID 31601247]; 5-aza-2'-deoxycytidine [PMID 17908484]; Arsenic [PMID 25304211]; FR900359 [PMID 37730182]; N(alpha)-methyl-L-tryptophan [PMID 31054353]; aflatoxin B1 [PMID 30157460]; arsenite(3-) [PMID 32406909]; bisphenol A [PMID 31601247]; bortezomib [PMID 20977926]; caffeine [PMID 35688186]; coumarin [PMID 35688186]; dicrotophos [PMID 28302478]; dorsomorphin [PMID 27188386]; doxorubicin [PMID 29803840]; ethanol [PMID 35149083]; fulvestrant [PMID 31601247]; fumonisin B1 [PMID 24280379]; methylmercury chloride [PMID 28001369]; ozone [PMID 35430440]; sunitinib [PMID 31533062]; trichostatin A [PMID 24935251]; valproic acid [PMID 23179753, 25979313, 26272509, 27188386, 28001369].
KDM5C is in a complex with G3BP1.